Tranexamic Acid Action Pathway
Source: PathBank, through Pathway Commons. Organism: Homo sapiens.
Genes (11): F13A1, F13B, F3, F7, F8, F9, FGA, FGB, FGG, GGCX, VKORC1
Small molecules (2): phylloquinone; vitamin K epoxide
The pairs below are inferred automatically from reactions and complexes. Any citations are for those, not for the pair itself.

Relations between its molecules:
Each of F13A1, F13B changes the state of FGA, FGB, FGG.
vitamin K epoxide is consumed under control of GGCX; VKORC1 [PMID 23928358, 29581108].
vitamin K epoxide is used to produce phylloquinone.
Each of GGCX, VKORC1 controls production of phylloquinone.
Found in complexes with one another: FGA, FGB, FGG [PMID 19296670].
Found in complexes with one another: F13A1, F13B [PMID 12524220, 14681455, 27363989].
Found in complexes with one another: F3, F7 [PMID 7662667, 12787023].
Found in complexes with one another: F8, F9.